A biochemical reaction

Equation
Isocitrate <=> Succinate + Glyoxylate

Compounds
Succinate (C00042, C4H6O4)
Glyoxylate (C00048, C2H2O3)
Isocitrate (C00311, C6H8O7)

Substrate-product pairs
Glyoxylate / Isocitrate (RC00311)
Succinate / Isocitrate (RC00313)

Pathways
Glyoxylate and dicarboxylate metabolism (map00630)
Metabolic pathways (map01100)
Biosynthesis of secondary metabolites (map01110)
Microbial metabolism in diverse environments (map01120)
Carbon metabolism (map01200)

Modules
Glyoxylate cycle (M00012)

This reaction is isocitrate glyoxylate-lyase (succinate-forming).
KEGG reaction R00479

Enzymes
isocitrate lyase (EC 4.1.3.1)

Orthologs
isocitrate/methylisocitrate lyase (ICL, aceA, K01637): budding yeast ICL1, ICL2; Arabidopsis ICL; E. coli aceA

Cross-references
RHEA: 13248
